Left side:
- L-alanyl-L-glutamine [Ala-Gln zwitterion] (outside): CHEBI:74387; formula C8H15N3O4, charge 0; SMILES C[C@H]([NH3+])C(=O)N[C@@H](CCC(N)=O)C(=O)[O-]
- ATP [ATP(4−)]: CHEBI:30616; formula C10H12N5O13P3, charge -4; SMILES Nc1ncnc2c1ncn2[C@@H]1O[C@H](COP(=O)([O-])OP(=O)([O-])OP(=O)([O-])[O-])[C@@H](O)[C@H]1O
- H2O [water]: CHEBI:15377; formula H2O, charge 0; SMILES O
Right side:
- L-alanyl-L-glutamine [Ala-Gln zwitterion] (inside): CHEBI:74387; formula C8H15N3O4, charge 0; SMILES C[C@H]([NH3+])C(=O)N[C@@H](CCC(N)=O)C(=O)[O-]
- ADP [ADP(3−)]: CHEBI:456216; formula C10H12N5O10P2, charge -3; SMILES Nc1ncnc2c1ncn2[C@@H]1O[C@H](COP(=O)([O-])OP(=O)([O-])[O-])[C@@H](O)[C@H]1O
- phosphate [hydrogenphosphate]: CHEBI:43474; formula HO4P, charge -2; SMILES O=P([O-])([O-])O
- H(+) [hydron]: CHEBI:15378; formula H, charge 1; SMILES [H+]
Reaction SMILES (left to right): C[C@H]([NH3+])C(=O)N[C@@H](CCC(N)=O)C(=O)[O-].NC1=NC=NC2=C1N=CN2[C@@H]1O[C@H](COP(=O)([O-])OP(=O)([O-])OP(=O)([O-])[O-])[C@@H](O)[C@H]1O.[H]O[H]>>C[C@H]([NH3+])C(=O)N[C@@H](CCC(N)=O)C(=O)[O-].NC1=NC=NC2=C1N=CN2[C@@H]1O[C@H](COP(=O)([O-])OP(=O)([O-])[O-])[C@@H](O)[C@H]1O.O=P([O-])([O-])O.[H+]
Status: approved, transport across a membrane, chemically balanced.

Literature: PMID:18667554

These participants make up RHEA:37271: L-alanyl-L-glutamine(out) + ATP + H2O = L-alanyl-L-glutamine(in) + ADP + phosphate + H(+)
Cross-references: MetaCyc 3.6.3.23-RXN
Specific form of: a dipeptide(out) + ATP + H2O = a dipeptide(in) + ADP + phosphate + H(+) (RHEA:23120)
